Deoxycytidine kinase (DCK, UniProt P27707)

Organism: Homo sapiens
EC: 2.7.1.74
Copies in the complex: 2

Reactions catalysed
Gemcitabine => Gemcitabine Monophosphate
Gemcitabine + Adenosine triphosphate => Gemcitabine Monophosphate + Adenosine diphosphate
Lamivudine + Adenosine triphosphate => Lamivudine-monophosphate + Adenosine diphosphate

Function
Required for the phosphorylation of the deoxyribonucleosides deoxycytidine (dC), deoxyguanosine (dG) and deoxyadenosine (dA). Has broad substrate specificity, and does not display selectivity based on the chirality of the substrate. It is also an essential enzyme for the phosphorylation of numerous nucleoside analogs widely employed as antiviral and chemotherapeutic agents.